fumagillin
organism not stated, Comparative Toxicogenomics Database, MeSH C026211

Fumagillin results in decreased activity of protein:
- METAP2 (PMID 20094042)

Interactions in context:
- METAP2 protein binds to fumagillin (PMID 14534293)
